MNXR185831: reaction in the MetaNetX namespace

Reaction: acetyl-CoA + 3 malonyl-CoA + 3 H(+) + Echinocidin B = 3 CO2 + 4 CoA + melleolide F + H2O
Mass and charge balanced.
Compounds:
- acetyl-CoA (MNXM1104266; chebi:57288), C23H34N7O17P3S, charge -4, SMILES CC(=O)SCCNC(=O)CCNC(=O)[C@H](O)C(C)(C)COP(=O)([O-])OP(=O)([O-])OC[C@H]1O[C@@H](N2C=NC3=C2N=CN=C3N)[C@H](O)[C@@H]1OP(=O)([O-])[O-]
- malonyl-CoA (MNXM1106093; chebi:57384), C24H33N7O19P3S, charge -5, SMILES CC(C)(COP(=O)([O-])OP(=O)([O-])OC[C@H]1O[C@@H](N2C=NC3=C2N=CN=C3N)[C@H](O)[C@@H]1OP(=O)([O-])[O-])[C@@H](O)C(=O)NCCC(=O)NCCSC(=O)CC(=O)[O-]
- H(+) (MNXM1; mnx:PROTON), H, charge 1, SMILES [H+]
- Echinocidin B (MNXM818528; chebi:218537), C15H24O3, charge 0, SMILES CC1(C)C[C@H]2C=C(CO)[C@]3(O)[C@H](O)C[C@]3(C)[C@H]2C1
- CO2 (MNXM13; chebi:16526), CO2, charge 0, SMILES O=C=O
- CoA (MNXM727276; chebi:57287), C21H32N7O16P3S, charge -4, SMILES CC(C)(COP(=O)([O-])OP(=O)([O-])OC[C@H]1O[C@@H](N2C=NC3=C2N=CN=C3N)[C@H](O)[C@@H]1OP(=O)([O-])[O-])[C@@H](O)C(=O)NCCC(=O)NCCS
- melleolide F (MNXM818526; chebi:167712), C23H30O6, charge 0, SMILES CC1=CC(O)=CC(O)=C1C(=O)O[C@@H]1C[C@]2(C)[C@H]3CC(C)(C)C[C@H]3C=C(CO)[C@]12O
- H2O (WATER; mnx:WATER), H2O, charge 0, SMILES [H]O[H]
EC numbers: 2.3.1

The same reaction in each source database:
- MetaCyc RXN-18834: acetyl-CoA + 3 malonyl-CoA + 1,4,5-trihydroxy-Delta2,3-protoilludene + 3 H+ => melleolide F + 4 coenzyme A + 3 CO2 + H2O
- ModelSEED rxn44619: Acetyl-CoA + 3 H+ + 3 Malonyl-CoA + 1,4,5-trihydroxy-delta2,3-protoilludene = H2O + 4 CoA + 3 CO2 + melleolide F
